MNXR202039: reaction in the MetaNetX namespace

Reaction: UDP (MNXM1102128) + an anthocyanidin 3-O-beta-D-galactoside (MNXM1561207) = UDP-alpha-D-galactose (MNXM1104754) + an anthocyanidin (MNXM733640)
Mass and charge balanced.
Compounds:
- UDP (MNXM1102128; chebi:58223), C9H11N2O12P2, charge -3, SMILES O=C1C=CN([C@@H]2O[C@H](COP(=O)([O-])OP(=O)([O-])[O-])[C@@H](O)[C@H]2O)C(=O)N1
- an anthocyanidin 3-O-beta-D-galactoside (MNXM1561207; chebi:193104), C21H18O10*2, charge 0, SMILES [*]C1=CC(C2=[O+]C3=C(C=C2O[C@@H]2O[C@H](CO)[C@H](O)[C@H](O)[C@H]2O)C([O-])=CC(O)=C3)=CC([*])=C1O
- UDP-alpha-D-galactose (MNXM1104754; chebi:66914), C15H22N2O17P2, charge -2, SMILES O=C1C=CN([C@@H]2O[C@H](COP(=O)([O-])OP(=O)([O-])O[C@H]3O[C@H](CO)[C@H](O)[C@H](O)[C@H]3O)[C@@H](O)[C@H]2O)C(=O)N1
- an anthocyanidin (MNXM733640; chebi:143576), C15H7O5*2, charge -1, SMILES [*]C1=CC(C2=[O+]C3=C(C=C2[O-])C([O-])=CC(O)=C3)=CC([*])=C1O

The same reaction in each source database:
- Rhea 74115: an anthocyanidin + UDP-alpha-D-galactose = an anthocyanidin 3-O-beta-D-galactoside + UDP
